Causal activity model. Organism: Saccharomyces cerevisiae S288C.

1. sulfate adenylyltransferase (ATP) activity, enabled by MET3 [automatically integrated combinatorial: GO_REF:0000123]
   hydron + sulfate + ATP(4-) => diphosphoric acid + 5'-adenylyl sulfate(2-) [GO_REF:0000123]
   occurs in: cytosol [GO_REF:0000123]
   part of: 3'-phosphoadenosine 5'-phosphosulfate metabolic process [GO_REF:0000123]
   provides input for step 2 (MET14 adenylylsulfate kinase activity) [automatically integrated combinatorial: GO_REF:0000123]

2. adenylylsulfate kinase activity, enabled by MET14 [automatically integrated combinatorial: GO_REF:0000123]
   ATP(4-) + 5'-adenylyl sulfate(2-) => hydron + ADP(3-) + 3'-phosphonato-5'-adenylyl sulfate(4-) [GO_REF:0000123]
   occurs in: cytosol [GO_REF:0000123]
   part of: 3'-phosphoadenosine 5'-phosphosulfate metabolic process [GO_REF:0000123]

Gene products: MET14, MET3

Model: sulfate activation (for sulfonation)